Possible Homo sapiens genes, matched automatically to the figure's text: BCR, LTBR, CD40, TRAF3, TRAF2, BCL10, TRAF6, TAB2, TAB1, RELB, RELA

Caption: NF-κB signaling pathways. Although the canonical and non-canonical signaling pathways primarily activate the RelA/p50 and RelB/p52 dimers, respectively, all NF-κB members may be activated by either pathway or both. In fact, the RelA/p50 dimers may be sequestered in the cytoplasm by p100 and can be activated through p100 processing. On the other hand, NF-κB dimers containing p52 may be sequestered in the cytoplasm by IκBα and can be activated through IκBα degradation. Furthermore, activation of the canonical NF-κB signaling pathway can be induced through inducible degradation of IκBβ, IκBɛ and p105, a process similar to the inducible IκBα degradation, although their degradation dynamics can be different.
Paper: Human T-Cell Lymphotropic Virus: A Model of NF-κB-Associated Tumorigenesis. Zhaoxia Qu, et al. Viruses. 2011 Jun;3(6):714-749. PMC3131208, Figure 4
Pathway figure: NFKB signaling pathways
